Purine and Pyrimidine Biosynthesis in an organism that the file does not name
Subsystem of OptFlux repository model iAK692, a genome-scale metabolic model of an organism that the file does not name. It holds 29 reactions and 24 genes.

1. SP0334, EC 2.1.3.2
   L-aspartate + carbamoyl-phosphate -> N-carbamoyl-L-aspartate + phosphate + H+  (cytosol)
   Genes: SPLC1_S550850

2. SP0335, EC 3.5.2.3
   dihydroorotate + H2O <-> N-carbamoyl-L-aspartate + H+  (cytosol)
   Genes: SPLC1_S360640 or SPLC1_S531400

3. SP0336, EC 1.3.3.1
   dihydroorotate + O2 <-> H2O2 + orotate  (cytosol)
   Genes: SPLC1_S300840 Closed in the default model.

4. SP0337, EC 2.4.2.10
   orotidine-5'-phosphate + diphosphate <-> 5-phosphoribosyl 1-pyrophosphate + orotate  (cytosol)
   Genes: SPLC1_S204970 or SPLC1_S201230

5. SP0352, EC 2.4.2.14
   5-phosphoribosyl 1-pyrophosphate + L-glutamine + H2O -> 5-phospho-beta-D-ribosyl-amine + diphosphate + L-glutamate  (cytosol)
   Genes: SPLC1_S205470

6. SP0348, EC 6.3.4.13
   5-phospho-beta-D-ribosyl-amine + ATP + glycine <-> ADP + phosphate + 5-phospho-ribosyl-glycineamide + 2 H+  (cytosol)
   Genes: SPLC1_S541580

7. SP0350, EC 2.1.2.2
   N10-formyl-THF + 5-phospho-ribosyl-glycineamide <-> tetrahydrofolate + 5'-phosphoribosyl-N-formylglycineamide + H+  (cytosol)
   Genes: SPLC1_S130930

8. SP0349, EC 6.3.5.3
   ATP + 5'-phosphoribosyl-N-formylglycineamide + L-glutamine + H2O -> L-glutamate + ADP + phosphate + 5-phosphoribosyl-N-formylglycineamidine + 2 H+  (cytosol)
   Genes: SPLC1_S205450 or SPLC1_S082650

9. SP0351, EC 6.3.3.1
   ATP + 5-phosphoribosyl-N-formylglycineamidine -> ADP + phosphate + 5-aminoimidazole ribonucleotide + 2 H+  (cytosol)
   Genes: SPLC1_S510650

10. SP0354, EC 4.1.1.21
   5-amino-1-(5-phospho-D-ribosyl)imidazole-4-carboxylate + 2 H+ <-> 5-aminoimidazole ribonucleotide + CO2  (cytosol)
   Genes: SPLC1_S204510 and SPLC1_S040820

11. SP0357
   5-aminoimidazole ribonucleotide + ATP + HCO3- -> N5-carboxyaminoimidazole ribonucleotide + ADP + phosphate + 3 H+  (cytosol)
   Genes: SPLC1_S204510 and SPLC1_S040820

12. SP0358
   N5-carboxyaminoimidazole ribonucleotide -> 5-amino-1-(5-phospho-D-ribosyl)imidazole-4-carboxylate  (cytosol)
   Genes: SPLC1_S204510 and SPLC1_S040820

13. SP0353, EC 6.3.2.6
   ATP + 5-amino-1-(5-phospho-D-ribosyl)imidazole-4-carboxylate + L-aspartate <-> ADP + phosphate + 5'-phosphoribosyl-4-(N-succinocarboxamide)-5-aminoimidazole + 2 H+  (cytosol)
   Genes: SPLC1_S171450

14. SP0343, EC 4.3.2.2
   5'-phosphoribosyl-4-(N-succinocarboxamide)-5-aminoimidazole <-> 5-Amino-1-(5-Phospho-D-ribosyl)imidazole-4-carboxamide + fumarate  (cytosol)
   Genes: SPLC1_S034030

15. SP0346, EC 2.1.2.3
   N10-formyl-THF + 5-Amino-1-(5-Phospho-D-ribosyl)imidazole-4-carboxamide <-> tetrahydrofolate + phosphoribosyl-formamido-carboxamide  (cytosol)
   Genes: SPLC1_S060650

16. SP0347, EC 3.5.4.10
   phosphoribosyl-formamido-carboxamide <-> IMP + H2O  (cytosol)
   Genes: SPLC1_S060650

17. SP0342, EC 6.3.4.4
   L-aspartate + IMP + GTP -> adenylo-succinate + phosphate + GDP + 2 H+  (cytosol)
   Genes: SPLC1_S103260

18. SP0341, EC 4.3.2.2
   adenylo-succinate <-> fumarate + AMP  (cytosol)
   Genes: SPLC1_S034030

19. SP0345, EC 1.1.1.205
   H2O + NAD+ + IMP -> xanthosine-5-phosphate + NADH + H+  (cytosol)
   Genes: SPLC1_S550590

20. SP0344, EC 6.3.5.2
   xanthosine-5-phosphate + H2O + L-glutamine + ATP -> L-glutamate + GMP + diphosphate + AMP + 3 H+  (cytosol)
   Genes: SPLC1_S360520

21. SP0359
   xanthosine-5-phosphate + ATP + NH4+ -> L-glutamate + GMP + diphosphate + AMP + 2 H+  (cytosol)
   Genes: SPLC1_S360520

22. SP0356
   5-phospho-ribosyl-glycineamide + formate + ATP -> 5'-phosphoribosyl-N-formylglycineamide + ADP + phosphate + 2 H+  (cytosol)
   Genes: SPLC1_S130930

23. SP0338, EC 4.1.1.23
   orotidine-5'-phosphate + H+ -> CO2 + UMP  (cytosol)
   Genes: SPLC1_S201230 or SPLC1_S600370

24. SP0339, EC 6.3.4.2
   ATP + UTP + L-glutamine + H2O -> ADP + phosphate + CTP + L-glutamate + 3 H+  (cytosol)
   Genes: SPLC1_S370070

25. SP0340, EC 6.3.4.2
   ATP + UTP + NH4+ -> ADP + phosphate + CTP  (cytosol)
   Genes: SPLC1_S370070

26. SP0355, EC 3.6.1.13
   D-ribose + H2O -> AMP + 2 H+ + D-ribose-5-phosphate  (cytosol)
   Genes: SPLC1_S541080 or SPLC1_S541080

27. SP0360
   D-ribose-1-phosphate + ATP -> ribose-1,5-bisphosphate + ADP + 2 H+  (cytosol)
   Genes: unknown gene

28. SP0361
   ribose-1,5-bisphosphate + ATP -> 5-phosphoribosyl 1-pyrophosphate + ADP + H+  (cytosol)
   Genes: unknown gene

29. SP0362, EC 1.3.3.1
   dihydroorotate + ubiquinone-8 -> orotate + ubiquinol-8  (cytosol)
   Genes: SPLC1_S411610